Integration of full-length transcriptomics and targeted metabolomics to identify benzylisoquinoline alkaloid biosynthetic genes in Corydalis yanhusuo
Integration of full-length transcriptomics and targeted metabolomics to identify benzylisoquinoline alkaloid biosynthetic genes in Corydalis yanhusuo. Dingqiao Xu, et al. Hortic Res. 2021;8:16. PMC7797006, F4

a A total of 101 nonredundant unigenes are involved in the BIA biosynthetic pathway according to the tblastn results. Highlighted compounds are those previously reported in C. yanhusuo. Red numbers after each enzyme are the number of unigenes blasted to their homologs with an identity over 60%. Enzymes catalyzing reactions with blue arrows have not been identified in the Papaveraceae family. b Expression profile of all BIA biosynthesis candidate genes. Three biological replicates from the leaf (L) and tuber (R) were plotted individually. Unigenes labeled by red asterisks are DEGs predominant in tubers, while those marked by blue asterisks are predominant in leaves. TyDC tyrosine/dopa decarboxylase, 3-OHase tyrosine 3-hydroxylase, TyrAT tyrosine aminotransferase, 4-HPPDC 4-hydroxyphenylpyruvate decarboxylase, NCS norcoclaurine synthase, 6OMT (S)-norcoclaurine 6-O-methyltransferase, CNMT (S)-coclaurine N-methyltransferase, NMCH (S)-N-methylcoclaurine 3ʹ-hydroxylase; 4ʹOMT (S)-3ʹ-hydroxy-N-methylcoclaurine 4ʹ-O-methyltransferase, N7OMT norreticuline 7-O-methyltransferase, BBE berberine bridge enzyme; SOMT scoulerine 9-O-methyltransferase, CAS canadine synthase, STOX (S)-tetrahydroxyprotoberberine oxidase, CoOMT Columbamine O-methyltransferase, CFS cheilanthifoline synthase, SPS stylopine synthase, TNMT tetrahydroprotoberberine N-methyltransferase, MSH methylstylopine hydroxylase, P6H protopine 6-hydroxylase, DBOX dihydrobenzophenanthridine oxidase, STORR 1,2-dehydroreticuline synthase/reductase, SalSyn salutaridine synthase, SalR salutaridine reductase, SalAT salutaridinol 7-O-acetyltransferase, T6ODM thebaine 6-O-demethylase, COR codeinone reductase, CODM codeine O-demethylase, AT1 (13S,14R)-1,13-dihydroxy-N-methylcandine 13-O-acetyltransferase, CXE1 3-O-acetylpapaveroxine carboxylesterase, NOS noscapine synthase
